RAB39A: pathway-derived functional interactions
Reactome functional interaction network. Organism: Homo sapiens.

- RAB39A is acted on by [catalysis] DENND5A, DENND5B.
- RAB39A is functionally linked, without direction, to [same complex, shared input] COG1, COG2, COG3, COG4, COG5, COG6, COG7, COG8.
- RAB39A is functionally linked, without direction, to [same complex] CHM, CHML, GDI1, GDI2.